Organism: Homo sapiens

Regulation collected from pathway and interaction resources:
AR (Androgen receptor) regulates transcription of [this gene product] [HTRIdb; PMID 20610535]
MAX (Protein max) induces transcription of [this gene product] [DoRothEA-A, ENCODE-proximal, HOCOMOCO, ORegAnno, DoRothEA confidence A; PMID 22951020]
STAT6 (Signal transducer and activator of transcription 6) regulates transcription of [this gene product] [PAZAR; PMID 21828071]
Transcription factors without a cited paper, each regulates transcription of [this gene product]: E2F1 [ReMap, RegNetwork, TRED, DoRothEA confidence B]
Binding partners, no direction known: CHD3 [HPRD, SPIKE; PMID 16169070, 16713569]; GC [HPRD, SPIKE; PMID 16169070, 16713569]; MDFI [HPRD, HuRI, SPIKE; PMID 16189514, 16713569]; NELFCD [HPRD, SPIKE; PMID 16169070, 16713569]; PSME3 [HPRD, SPIKE; PMID 16189514, 16713569]; QKI [HPRD, SPIKE; PMID 16713569]; RBPMS [HPRD, SPIKE; PMID 16189514, 16713569]; RHOXF2 [HPRD, HuRI, SPIKE; PMID 16189514]

Intercellular roles and location: intracellular

Target: SERF2
Identifier: P84101
Protein name: Small EDRK-rich factor 2